Key Gene and Functional Pathways Identified in Unexplained Recurrent Spontaneous Abortion Using Targeted RNA Sequencing and Clinical Analysis
Key Gene and Functional Pathways Identified in Unexplained Recurrent Spontaneous Abortion Using Targeted RNA Sequencing and Clinical Analysis. Heng Gu, et al. Front Immunol. 2021;12:717832. PMC8375436, F7

Diagram of IFN-γ involved in Th1/Th2 cell differentiation signalling pathway. Figure obtained from https://www.rndsystems.com/pathways.

Possible Homo sapiens genes, matched automatically to the figure's text: CD4, IL12RB2, IL10, IFNGR2, IFNG, JAK2, STAT3, STAT1, TYK2, JAK1, STAT4, GATA3, CD28
Possible Mus musculus genes, matched automatically to the figure's text: Il27ra, Cd4, Il10, Ifngr2, Jak2, Stat3, Stat1, Tyk2, Jak1, ap, Stat4, Cd28, Mp
